MIBiG BGC0001189: taiwachelin

Organism: Cupriavidus taiwanensis LMG 19424 (NCBI taxon 977880)
Biosynthetic class: NRPS, Type I
Locus: CU633750.1, positions 1278232-1320161
Annotation: completeness unknown, quality questionable.

Compounds
- taiwachelin: C41H70N8O18, 962.4808 Da; SMILES CCCCCCCCCCCC(=O)N[C@@H]([C@@H](C(=O)O)O)C(=O)N[C@H]([C@@H](C)O)C(=O)N[C@@H](CC(=O)O)C(=O)N[C@H](CCCN(C(=O)C[C@H](C)O)O)C(=O)N[C@@H](CO)C(=O)N[C@H]1CCCN(C1=O)O; bioactivity: siderophore; database ids pubchem:71492379

Genes, in cluster order
- RALTA_B1222 (CAQ71823.1; 138 aa, + strand): putative cyclase/dehydrase; putatively involved in polyketide (linear poly-beta-ketones) synthesis; antibiotic biosynthesis. domain order Polyketide_cyc
- RALTA_B1223 (CAQ71824.1; 73 aa, + strand): conserved hypothetical protein, mbtH-like. predicted role: biosynthetic, additional
- lgrE (RALTA_B1224, CAQ71825.1; 244 aa, + strand): Linear gramicidin dehydrogenase, type II thioesterase. predicted role: biosynthetic, additional; domain order Thioesterase; EC 1.1.-.-
- RALTA_B1225 (CAQ71826.1; 1506 aa, + strand): non ribosomal peptide synthase, antibiotic synthesis; contains 1 condensation domain, 1 AMP-acid ligases II domain, PP-binding, Phosphopantetheine attachment site and one taurine catabolism dioxygenase. predicted role: biosynthetic; domain order CAL_domain - PCP - Condensation_LCL - TauD; EC 1.1.-.-
- RALTA_B1226 (CAQ71827.1; 1059 aa, + strand): non ribosomal peptide synthase, antibiotic synthesis; contains 1 condensation domain, 1 AMP-acid ligases II domain. predicted role: biosynthetic; domain order AMP-binding - PCP; EC 5.1.1.11
- RALTA_B1227 (CAQ71828.1; 2596 aa, + strand): non ribosomal peptide synthase, antibiotic synthesis; contains 3 condensation domains, 2 AMP-acid ligases II domains, 2 PP-binding, Phosphopantetheine attachment site. predicted role: biosynthetic; domain order Condensation_LCL - AMP-binding - PCP - Epimerization - TIGR01720 - Condensation_DCL - AMP-binding - PCP; EC 1.1.-.-
- RALTA_B1228 (CAQ71829.1; 3955 aa, + strand): non ribosomal peptide synthase, antibiotic synthesis; contains 4 condensation domains, 3 AMP-acid ligases II domains, 3 PP-binding, Phosphopantetheine attachment site and a putative thioesterase domain. predicted role: biosynthetic; domain order Condensation_LCL - AMP-binding - PCP - Epimerization - TIGR01720 - Condensation_DCL - AMP-binding - PCP - Condensation_DCL - AMP-binding - PCP; EC 1.1.-.-
- fhuA2 (RALTA_B1229, CAQ71830.1; 738 aa, + strand): TonB-dependent siderophore receptor, HYDROXAMATE-TYPE FERRISIDEROPHORE RECEPTOR precursor. predicted role: transport
- RALTA_B1230 (CAQ71831.1; 392 aa, + strand): conserved hypothetical protein; putative Membrane protein; DUF337,Uncharacterized iron-regulated membrane protein
- RALTA_B1231 (CAQ71832.1; 64 aa, + strand): hypothetical protein; putative exported protein
- RALTA_B1232 (CAQ71833.1; 263 aa, - strand): putative reductase; Uncharacterized Fe-S protein
- ISRta4-p (RALTA_B1233; 244 aa, - strand): Transposase fragment, IS1111 family. predicted role: other
- yojI (RALTA_B1234, CAQ71835.1; 546 aa, + strand): ABC transporter ATP-binding protein, putative ABC-type siderophore export system. predicted role: transport
- RALTA_B1235 (CAQ71836.1; 351 aa, + strand): putative ESTERASE/LIPASE PROTEIN. predicted role: biosynthetic, additional; EC 3.1.1.-
- iucB (RALTA_B1236, CAQ71837.1; 360 aa, + strand): siderophore biosynthesis protein, putative acetyltransferase. predicted role: biosynthetic, additional
- iucD (RALTA_B1237, CAQ71838.1; 452 aa, + strand): L-ornithine 5-monooxygenase(L-ornithine N5-oxygenase) L-lysine 6-monooxygenase (Lysine N(6)-hydroxylase); Siderophore biosynthesis protein. predicted role: biosynthetic; domains Orn_monoox; EC 1.13.12.-, 1.14.13.59
- RALTA_B1238 (CAQ71839.1; 262 aa, - strand): 4'-phosphopantetheinyl transferase. predicted role: biosynthetic, additional; domain order ACPS; EC 2.7.8.-
- RALTA_B1239 (CAQ71840.1; 192 aa, + strand): RNA polymerase sigma factor. predicted role: regulatory

Assembly line
Modules named Unk have no recorded position, so they may be out of order or listed twice.
Module Unk01 on RALTA_B1226 (NRPS type1): adenylation selecting aspartic acid [Structure-based inference; Sequence-based prediction]
Module Unk02 on RALTA_B1227 (NRPS type1): adenylation selecting threonine [Structure-based inference; Sequence-based prediction]
Module Unk03 on RALTA_B1227 (NRPS type1): adenylation selecting aspartic acid [Structure-based inference; Sequence-based prediction]
Module Unk04 on RALTA_B1228 (NRPS type1): adenylation selecting ornithine [Structure-based inference; Sequence-based prediction]
Module Unk05 on RALTA_B1228 (NRPS type1): adenylation selecting serine [Structure-based inference; Sequence-based prediction]
Module Unk06 on RALTA_B1228 (NRPS type1): adenylation selecting ornithine [Structure-based inference; Sequence-based prediction]

References: PMID 22972004